MNXR204107: reaction in the MetaNetX namespace

Reaction: Acetylhomoserine [side 1] = Acetylhomoserine [side 2]
Mass and charge balanced. Transport between compartments.

The same reaction in each source database:
- VMH ACHOMte: Acetylhomoserine [cytosol] => Acetylhomoserine [extracellular]
- VMH ACHOMtm: Acetylhomoserine [mitochondrion] => Acetylhomoserine [cytosol]
